superpathway of N-acetylglucosamine, N-acetylmannosamine and N-acetylneuraminate degradation

Organisms with evidence: Escherichia coli str. K-12 substr. MG1655, Rattus norvegicus, Salmonella enterica subsp. enterica serovar Typhimurium, Clostridium perfringens str. 13, Vibrio cholerae non-O1, Streptococcus sanguinis, Thermococcus kodakarensis KOD1, Giardia duodenalis
Source: MetaCyc
The source copy stores no step order; order and directions below are inferred from shared metabolites.

Identifier: GLCMANNANAUT-PWY
Synonyms: N-acetylglucosamine, N-acetylmannosamine and N-acetylneuraminic acid dissimilation
Pathway class: Amide, Amidine, Amine, and Polyamine Degradation
Sub-pathways: N-acetylneuraminate and N-acetylmannosamine degradation I; N-acetylglucosamine degradation I
Linked pathways: N-acetylneuraminate -> N-acetylneuraminate:H+ symporter; N-acetyl-D-glucosamine 6-phosphate -> an [HPr protein]-Nπ-phospho-L-histidine + N-acetyl-D-glucosamine [out] => an [HPr]-L-histidine + N-acetyl-D-glucosamine 6-phosphate; β-D-fructofuranose 6-phosphate -> glycolysis I (from glucose 6-phosphate)
Expected taxonomic range: Bacteria

Reactions in order:
1. N-acetyl-β-neuraminate <=> aceneuramate (RXN0-7389)
   enzyme: N-acetylneuraminate anomerase, gene not recorded
2. aceneuramate => N-acetyl-D-mannosamine + pyruvate (EC 4.1.3.3; RXN0-7390)
   enzyme: N-acetylneuraminate lyase, gene not recorded
3. N-acetyl-D-mannosamine + ATP => H+ + N-acetyl-D-mannosamine 6-phosphate + ADP (EC 2.7.1.60; NANK-RXN)
   enzyme: N-acetylmannosamine kinase [Escherichia coli], encoded by nanK (b3222); located in cytosol
   enzyme: N-acetylmannosamine kinase [Rattus norvegicus], encoded by Gne (O35826)
   enzyme: N-acetylmannosamine kinase [Salmonella enterica], encoded by nanK (STM3336); activated by Mg2+ (allosteric); located in cytosol
4. N-acetyl-D-mannosamine 6-phosphate <=> N-acetyl-D-glucosamine 6-phosphate (EC 5.1.3.9; NANE-RXN)
   enzyme: N-acetylmannosamine-6-phosphate 2-epimerase [Clostridium perfringens], encoded by nanE (CPE0184)
5. N-acetyl-D-glucosamine 6-phosphate + H2O => D-glucosamine 6-phosphate + acetate (EC 3.5.1.25; NAG6PDEACET-RXN)
   enzyme: N-acetylglucosamine-6-phosphate deacetylase [Escherichia coli], encoded by nagA (b0677); cofactors: Zn2+; inhibited by acetate (competitive), D-glucosamine 6-phosphate (noncompetitive), β-D-fructofuranose 6-phosphate; located in cytosol
   enzyme: N-acetylglucosamine-6-phosphate deacetylase [Vibrio cholerae], encoded by nagA (VC_0994); activated by Co2+; inhibited by Cu2+, EDTA, p-chloromercuribenzoate, N-ethylmaleimide
   enzyme: N-acetylglucosamine-6-phosphate deacetylase [Streptococcus sanguinis], encoded by nagA (A3CQ16)
6. D-glucosamine 6-phosphate + H2O <=> β-D-fructofuranose 6-phosphate + ammonium (EC 3.5.99.6; GLUCOSAMINE-6-P-DEAMIN-RXN)
   enzyme: glucosamine-6-phosphate deaminase [Escherichia coli], encoded by nagB (b0678); activated by N-acetyl-D-glucosamine 6-phosphate (allosteric), URIDYLYL-PII (allosteric), putative N-acetylmannosamine-6-phosphate epimerase (allosteric), PTSH-MONOMER (allosteric); inhibited by 2-deoxy-2-amino glucitol-6-phosphate (competitive); located in cytosol
   enzyme: glucosamine-6-phosphate deaminase [Streptococcus sanguinis], encoded by nagB (SSA_0746)
   enzyme: glucosamine-6-phosphate deaminase [Thermococcus kodakarensis], encoded by glmD (TK1755)
   enzyme: glucosamine 6-phosphate isomerase [Giardia intestinalis], encoded by GPI1 (O97439); inhibited by 2-deoxy-2-amino glucitol-6-phosphate (competitive), N-ethylmaleimide, iodoacetamide; located in cytosol

Genes (7): nanK, Gne, nanE, nagA, nagB, glmD, GPI1
